Organism: Homo sapiens

Regulation collected from pathway and interaction resources:
- HIF1A (Hypoxia-inducible factor 1-alpha) regulates transcription of [this gene product] [HTRIdb; PMID 19828020]
- Binding partners, no direction known: SETDB1 [HPRD, SPIKE; PMID 16169070]

Intercellular roles and location: intracellular, plasma membrane, receptor, transmembrane, transporter

Target: SLC38A3
Identifier: Q99624
Protein name: Sodium-coupled neutral amino acid transporter 3